An enzyme

Reaction
- morphine + NAD(P)+ = morphinone + NAD(P)H + H+

Reactions in KEGG
- Morphine + NAD+ <=> Morphinone + NADH + H+ (R03591)
- Morphine + NADP+ <=> Morphinone + NADPH + H+ (R03592)

Substrates
- morphine; NAD+; NADP+

Products
- morphinone; NADH; NADPH; H+

Pathways
- Isoquinoline alkaloid biosynthesis (map00950)
- Metabolic pathways (map01100)
- Biosynthesis of secondary metabolites (map01110)

This enzyme is morphine 6-dehydrogenase.
EC 1.1.1.218
Class: Oxidoreductases > Acting on the CH-OH group of donors > With NAD+ or NADP+ as acceptor
Systematic name: morphine:NAD(P)+ 6-oxidoreductase
Also called: naloxone reductase

Comment
- Also acts on some other alkaloids, including codeine, normorphine and ethylmorphine, but only very slowly on 7,8-saturated derivatives such as dihydromorphine and dihydrocodeine. In the reverse direction, also reduces naloxone to the 6alpha-hydroxy analogue. Activated by 2-sulfanylethan-1-ol (2-mercaptoethanol).

Orthologs
- morphine 6-dehydrogenase (morA, K03378)
- aldo-keto reductase family 1 member C13 (AKR1C13, K13374)

History
- EC 1.1.1.218 created 1989, modified 1990

References
- Yamano S et al. Purification and characterization of guinea pig liver morphine 6-dehydrogenase. J Biol Chem 260:5259-64 (1985) PMID:2580834
- Yamano S et al. Guinea-pig liver morphine 6-dehydrogenase as a naloxone reductase. Biochem Pharmacol 35:4321-6 (1986) PMID:3539118
